Gene list: DOHERTYA_COLD_CAMTA3_UP
Species: Arabidopsis thaliana
Database: PlantGSEA
Description: Upregulated genes early in response to treatment at 4 degree in CAMTA mutants (Table 1 PubmedID:19270186)

These results establish a role for CAMTA proteins in cold acclimation and provide a possible point of integrating low-temperature calcium and calmodulin signaling with cold-regulated gene expression.
Authors: Colleen J. Doherty
Collection: Literature

Genes (30):
WRKY33, J11, AT4G29780, RHL41, DIC2, ARR15, ARR6, WRKY22, RAV2, DREB26, ARR7, AT3G15450, CBF2, AR781, BT2, AT1G76600, TCH4, RVE2, RR5, AT1G80440, ATCTH, SZF1, WRKY40, BT5, DREB1A,
BZO2H3, STZ, AT1G21050, BCB, AT4G34150
